Ubiquinone-9
KEGG compound C01967
Also called: Ubiquinone-45; Coenzyme Q(9)

Properties:
Formula: C54H82O4
Exact mass: 794.6213
Mol weight: 795.2265

Classification:
Lipids > PR  Prenol lipids > PR02 Quinones and hydroquinones > PR0201 Ubiquinones

Cross-references:
CAS: 303-97-9
PubChem: 5068
ChEBI: 18160
LIPIDMAPS: LMPR02010004
KNApSAcK: C00007442
3DMET: B01523
NIKKAJI: J11.404I
